Text mining of the figure suggests these Homo sapiens genes: TP63, MYNN, ZNF740, TRIM2, ZNF583, ZBTB4, GRHL2, SMAD2, NFYB, RUNX1, ZNF282, EZH2, TRIM25, ZNF750, RELA, GATA4, SUZ12, MAX, CEBPD, JUN, BRD4, MYCN, EP300, MYC, ZNF263, BCL3, EGR2, CDK2, E2F6, SP3, ERG, KLF9, ZNF335, TCF12, MAZ, BCOR, SMC3, NFRKB, ZFX, TERC, SPIB, KLF15, CBFB, ZNF257, SMARCA4, ZNF366, TET3, LMO2, FOS, ZNF589, PAX3, TET2, NELFE, IL11, SNAI1

Caption: Regulatory Networks of Prognostic Genes IL11 and SNAI1. a Transcription factor (TF)-mRNA interaction network for prognostic genes in thyroid carcinoma (THCA). b MiRNA-mRNA interaction network for prognostic genes in THCA. c LncRNA-miRNA-mRNA-enrichment pathway network for prognostic genes in THCA
Paper: Transcriptome and experimental validation identify prognostic genes associated with lipotoxicity in thyroid carcinoma. Bin Lin, et al. BMC Cancer. 2026;26(NA). PMC13191948, F8
Pathway figure: Regulatory Networks of Prognostic Genes IL11 and SNAI1
